# tetrahydropteroyl-poly-gamma-glutamate gamma-glutamylhydrolase
KEGG reaction R04242

## Equation
THF-polyglutamate + (n-1) H2O <=> Tetrahydrofolate + (n-1) L-Glutamate

## Compounds
H2O (C00001, H2O)
L-Glutamate (C00025, C5H9NO4)
Tetrahydrofolate (C00101, C19H23N7O6)
THF-polyglutamate (C03541, C24H30N8O9(C5H7NO3)n-2)

## Substrate-product pairs
L-Glutamate / THF-polyglutamate (RC00064)
Tetrahydrofolate / THF-polyglutamate (RC00090)

## Pathways
Folate biosynthesis (map00790)
Biosynthesis of cofactors (map01240)

## Enzymes
3.4.22.13 Deleted entry (EC 3.4.19.9)

## Orthologs
gamma-glutamyl hydrolase (GGH, K01307): human GGH; Arabidopsis GGH1, GGH3, GGH2

## Cross-references
RHEA: 56787
